MNXR194438: reaction in the MetaNetX namespace

Reaction: acetyl-CoA + hexan-1-ol = CoA + hexyl acetate
Mass and charge balanced.

The same reaction in each source database:
- Rhea 65460: hexan-1-ol + acetyl-CoA = hexyl acetate + CoA
